Pathway figure: APE2 Is a General Regulator of the ATR-Chk1 DNA Damage Response Pathway to Maintain Genome Integrity in Pancreatic Cancer Cells
Paper: APE2 Is a General Regulator of the ATR-Chk1 DNA Damage Response Pathway to Maintain Genome Integrity in Pancreatic Cancer Cells. Md Akram Hossain, et al. Front Cell Dev Biol. 2021;9:738502. PMC8593216, F6
Automatic matches of the figure's words to Homo sapiens gene names (unchecked): PCNA, ATR, GEM
Automatic matches of the figure's words to Mus musculus gene names (unchecked): Pcna, Atr, Gem

Caption: A working model of the general regulator function of APE2 in the ATR-Chk1 DDR pathway. EEP, endonuclease/exonuclease/phosphatase; ZF, Zf-GRF motif; DDR, DNA damage response. See text for more details.
